2,4,6-trinitrotoluene + NADH = 2,4,6-trinitrotoluene radical + e(-) + NAD(+)
Rhea reaction RHEA:80511

Participants:
- 2,4,6-trinitrotoluene: CHEBI:46053; formula C7H5N3O6, charge 0; SMILES Cc1c([N+](=O)[O-])cc([N+](=O)[O-])cc1[N+](=O)[O-]
- NADH [NADH(2−)]: CHEBI:57945; formula C21H27N7O14P2, charge -2; SMILES NC(=O)C1=CN([C@@H]2O[C@H](COP(=O)([O-])OP(=O)([O-])OC[C@H]3O[C@@H](n4cnc5c(N)ncnc54)[C@H](O)[C@@H]3O)[C@@H](O)[C@H]2O)C=CC1
- 2,4,6-trinitrotoluene radical: CHEBI:231530; formula C7H6N3O6, charge 0; SMILES Cc1c([N+](=O)[O-])cc(N([O])O)cc1[N+](=O)[O-]
- e(-) [electron]: CHEBI:10545
- NAD(+) [NAD(1−)]: CHEBI:57540; formula C21H26N7O14P2, charge -1; SMILES NC(=O)c1ccc[n+]([C@@H]2O[C@H](COP(=O)([O-])OP(=O)([O-])OC[C@H]3O[C@@H](n4cnc5c(N)ncnc54)[C@H](O)[C@@H]3O)[C@@H](O)[C@H]2O)c1
Reaction SMILES (left to right): CC1=C([N+](=O)[O-])C=C([N+](=O)[O-])C=C1[N+](=O)[O-].NC(=O)C1=CN([C@@H]2O[C@H](COP(=O)([O-])OP(=O)([O-])OC[C@H]3O[C@@H](N4C=NC5=C4N=CN=C5N)[C@H](O)[C@@H]3O)[C@@H](O)[C@H]2O)C=CC1>>CC1=C([N+](=O)[O-])C=C(N([O])O)C=C1[N+](=O)[O-].NC(=O)C1=CC=C[N+]([C@@H]2O[C@H](COP(=O)([O-])OP(=O)([O-])OC[C@H]3O[C@@H](N4C=NC5=C4N=CN=C5N)[C@H](O)[C@@H]3O)[C@@H](O)[C@H]2O)=C1
Status: approved, chemically balanced.

Enzymes curated in Swiss-Prot (1 proteins, 1 organisms):
- Arabidopsis thaliana (Mouse-ear cress): MDAR5, Monodehydroascorbate reductase, chloroplastic/mitochondrial (P92947; physiological direction left-to-right; experimental; PMID:26339024)

Literature: PMID:26339024
